Protein: SELENOS (selenoprotein S)
Species: Homo sapiens
Database: PhosphoSitePlus regulatory sites
Protein type: Endoplasmic reticulum; Membrane protein, integral
UniProt: Q9BQE4

Modified sites with a known effect (1):
- K150 ubiquitylation: PSTSSVLkRKSDRKP | domain Selenoprotein_S | function: protein degradation | process: cell differentiation, induced | PMID 30082770
